Relations of Homo sapiens ENO1 in HumanCyc, through Pathway Commons
Pathway Commons derived these pairs by rule from the database's reactions. Any PMIDs belong to those reactions, and may not test the pair.

ENO1 catalyses a step that follows the step catalysed by MINPP1 [PMID 1369209, 18413611].
ENO1 catalyses a step that precedes the step catalysed by NANS [PMID 1369209, 2462567, 3208766, 3529090, 4413246, 10749855 and 2 more].